Reaction class: C1y-C1y:O1a+*-*+X:C1y+C1y-C1y+C1y
KEGG reaction class RC02013 (atom-type changes at the reaction centre, the different atoms and the matched atoms)

## Substrate-product pairs
beta-1,2,3,4,5,6-Hexachlorocyclohexane / beta-2,3,4,5,6-Pentachlorocyclohexanol
beta-2,3,4,5,6-Pentachlorocyclohexanol / beta-2,3,5,6-Tetrachloro-1,4-cyclohexanediol

## Reactions
beta-1,2,3,4,5,6-Hexachlorocyclohexane + H2O <=> beta-2,3,4,5,6-Pentachlorocyclohexanol + Hydrochloric acid (R07669)
beta-2,3,4,5,6-Pentachlorocyclohexanol + H2O <=> beta-2,3,5,6-Tetrachloro-1,4-cyclohexanediol + Hydrochloric acid (R07670)

## Pathways
Chlorocyclohexane and chlorobenzene degradation (rn00361)
Microbial metabolism in diverse environments (rn01120)

## Orthologs
haloalkane dehalogenase [EC:3.8.1.5] (K01563)
